NRCAM (neuronal cell adhesion molecule)
Signalling relations curated in SPIKE. Organism: Homo sapiens.

Interacts with: MAGI3 (Y2H) [PMID 17145710]; HSPA12A (Y2H) [PMID 12421765, 17145710]; MACF1 (Y2H) [PMID 17145710]